# bupivacaine
Type: synthetic organic, approved drug

Targets:
1. Kir3.2 (gating inhibitor, antagonist; pIC50 4.0-4.2; PMID 11353868)
2. Kv1.5 [KCNA5] (channel blocker; pKd 5.4; human; PMID 9400387)
3. Kv4.3 [Kcnd3] (channel blocker; pIC50 4.5; mouse; PMID 17016508)
4. Kv4.3 [Kcnd3] (channel blocker; pIC50 4.0; mouse; PMID 17220193)
5. Nav1.5 [SCN5A] (channel blocker, pore blocker; pIC50 4.2; human; Open-channel block; PMID 25692452)
6. Nav1.5 [SCN5A] (channel blocker, pore blocker; pIC50 5.7; human; Blockade of inactivated channel; PMID 25692452)